# Ureteral obstruction
Organism: Homo sapiens
Source: DisGeNet, disease

Members (10):
- AGT, COL3A1, EDN1, NOS2, NOS3, NPPA, NPPB, NPPC, TGFB1, TGFB2